A mathematical model

Component membrane
  values: V = -50 millivolt, RToF = 26.54 millivolt, K_c = 5.4 millimolar, K_i = 139 millimolar, Na_c = 140 millimolar, Na_i = 11.2 millimolar, stim_start = 100 millisecond, stim_end = 10000 millisecond, stim_period = 500 millisecond, stim_duration = 2 millisecond, stim_amplitude = -100 picoA per picoF
  i_Stim = {stim_amplitude if time >= stim_start and time <= stim_end and time - stim_start - floor((time - stim_start) / stim_period) * stim_period <= stim_duration; otherwise 0}
  d(V)/dtime = -(i_ns + i_Kur + i_to + i_K1 + i_b_Na + i_NaK + i_Stim)
Component non_specific_current
  values: g_ns = 0.018 nanoS per picoF
  i_ns = g_ns * V
Component transient_outward_K_current
  values: g_to = 0.01652 nanoS per picoF
  E_K = RToF * ln(K_c / K_i)
  i_to = g_to * oa^3 * oi * (V - E_K)
Component transient_outward_K_current_oa_gate
  values: oa = 0.2488
  alpha_oa = 0.65 / (exp((V + 10) / (-8.5)) + exp((V - 30) / (-59)))
  beta_oa = 0.65 / (2.5 + exp((V + 82) / 17))
  oa_inf = 1 / (1 + exp((V + 20.47) / (-17.54)))
  tau_oa = 15 / (alpha_oa + beta_oa)
  d(oa)/dtime = (oa_inf - oa) / tau_oa
Component transient_outward_K_current_oi_gate
  values: oi = 0.1866
  alpha_oi = 1 / (18.53 + exp((V + 113.7) / 10.95))
  beta_oi = 1 / (35.56 + exp((V + 1.26) / (-7.44)))
  oi_inf = 1 / (1 + exp((V + 43.1) / 5.3))
  tau_oi = 15 / (alpha_oi + beta_oi)
  d(oi)/dtime = (oi_inf - oi) / tau_oi
Component ultra_rapid_K_current
  values: g_Kur = 0.6 nanoS per picoF
  i_Kur = (g_Kur * 0.005 + 0.05 / (1 + exp((-(V - 15)) / 13))) * ua^3 * ui * (V - E_K)
Component ultra_rapid_K_current_ua_gate
  values: ua = 0.9933
  alpha_ua = 0.65 / (exp((V + 10) / (-8.5)) + exp((V - 30) / (-59)))
  beta_ua = 0.65 / (2.5 + exp((V + 82) / 17))
  ua_inf = 1 / (1 + exp((V + 33.3) / (-9.6)))
  tau_ua = 1 / (alpha_ua + beta_ua)
  d(ua)/dtime = (ua_inf - ua) / tau_ua
Component ultra_rapid_K_current_ui_gate
  values: ui = 0.0999
  alpha_ui = 1 / (21 + exp((V - 185) / 28))
  beta_ui = 1 / exp((V - 158) / (-16))
  ui_inf = 1 / (1 + exp((V - 99.45) / 27.48))
  tau_ui = 5 / (alpha_ui + beta_ui)
  d(ui)/dtime = (ui_inf - ui) / tau_ui
Component inward_rectifier
  values: g_K1 = 0.03 nanoS per picoF
  i_K1 = g_K1 * (V + 86.75) / (1 + exp((V + 20) / 20))
Component background_currents
  values: g_b_Na = 0.00607 nanoS per picoF
  E_Na = RToF * ln(Na_c / Na_i)
  i_b_Na = g_b_Na * (V - E_Na)
Component sodium_potassium_pump
  values: k_NaK_K = 1 millimolar, k_NaK_Na = 11 millimolar, i_NaK_max = 2.002 picoA per picoF, V_rev = -150 millivolt, B = -200 millivolt
  i_NaK = i_NaK_max * K_c / (K_c + k_NaK_K) * Na_i^1.5 / (Na_i^1.5 + k_NaK_Na^1.5) * (V - V_rev) / (V - B)

This is Slow Conduction in the Border Zones of Patchy Fibrosis Stabilizes the Drivers for Atrial Fibrillation: Insights from Multi-Scale Human Atrial Modeling (CellML model).

Publication: PMID 19186122

This CellML version of the model has been checked in both PCEnv and COR and it runs to recreate the published results. The units have been checked and they balance. We would like to thank the original model author Oleg Aslanidi for his help in the final stages of model curation.
ABSTRACT: TBC
The original paper reference is cited below: http://journal.frontiersin.org/article/10.3389/fphys.2016.00474/full
http://journal.frontiersin.org/article/10.3389/fphys.2016.00474/full